MNXR183601: tabersonine 3-oxygenase

Reaction: 16-Methoxytabersonine + Reduced flavin + O2 = (3R)-1,2-didehydro-3-hydroxy-16-methoxy-2,3-dihydrotabersonine + Flavin + H2O
Not balanced or not checked.
Compounds:
- 16-Methoxytabersonine (MNXM1368847; seedM:cpd08486), C22H27N2O3, charge 1, SMILES CC[C@]12C=CC[NH+]3CC[C@@]4(C5=CC=C(OC)C=C5N=C4C(C(=O)OC)C1)[C@@H]32
- Reduced flavin (MNXM728242; seedM:cpd21035), C12H11N4O2*, charge 0, SMILES [*]N1C2=CC(C)=C(C)C=C2NC2C(=O)NC(=O)N=C21
- O2 (MNXM735438; chebi:15379), O2, charge 0, SMILES O=O
- (3R)-1,2-didehydro-3-hydroxy-16-methoxy-2,3-dihydrotabersonine (MNXM176648; chebi:136640), C22H27N2O4, charge 1, SMILES CC[C@]12C=CC[NH+]3CC[C@]4(C(=NC5=C4C=CC(OC)=C5)[C@@](O)(C(=O)OC)C1)[C@@H]32
- Flavin (MNXM729101; seedM:cpd11630), C12H9N4O2*, charge 0, SMILES [*]N1C2=CC(C)=C(C)C=C2N=C2C(=O)NC(=O)N=C21
- H2O (WATER; mnx:WATER), H2O, charge 0, SMILES [H]O[H]
EC numbers: 1.14.14.50 (tabersonine 3-oxygenase)

The same reaction in each source database:
- ModelSEED rxn40662: O2 + 16-Methoxytabersonine + Reduced flavin = H2O + H+ + Flavin + (3R)-3-hydroxy-16-methoxy-1,2-didehydro-2,3-dihydrotabersonine
